MNXR188117: Glycine hydroxymethyltransferase, reversible

Reaction: (6R)-5,10-methylene-5,6,7,8-tetrahydrofolate + glycine + H2O = (6S)-5,6,7,8-tetrahydrofolate + L-serine
Mass and charge balanced.
EC numbers: 2.1.2.1 (glycine hydroxymethyltransferase)

The same reaction in each source database:
- BiGG GHMT2r (Glycine hydroxymethyltransferase, reversible): Glycine + H2O H2O + 5,10-Methylenetetrahydrofolate = L-Serine + 5,6,7,8-Tetrahydrofolate
- BiGG GHMT2rc (Glycinehydroxymethyltransferase,reversible,apicoplast): Glycine + H2O H2O + 5,10-Methylenetetrahydrofolate = L-Serine + 5,6,7,8-Tetrahydrofolate
- BiGG GHMT2rm (Glycine hydroxymethyltransferase reversible mitochondrial): Glycine + H2O H2O + 5,10-Methylenetetrahydrofolate = L-Serine + 5,6,7,8-Tetrahydrofolate
- KEGG R00945 (5,10-methylenetetrahydrofolate:glycine hydroxymethyltransferase): 5,10-Methylenetetrahydrofolate + Glycine + H2O <=> Tetrahydrofolate + L-Serine
- Rhea 15481: (6R)-5,10-methylene-5,6,7,8-tetrahydrofolate + glycine + H2O = (6S)-5,6,7,8-tetrahydrofolate + L-serine
- SABIO-RK 95: H2O + Glycine + 5,10-Methylenetetrahydrofolate = L-Serine + 5,6,7,8-Tetrahydrofolate
- ModelSEED rxn00692 (5,10-Methylenetetrahydrofolate:glycine hydroxymethyltransferase; 5,10-methylenetetrahydrofolate:glycine hydroxymethyltransferase; Glycine Hydroxymethyltransferase; L-serine hydroxymethyltransferase; L-threonine aldolase; R00945; Serine hydroxymethyltransferase; allothreonine aldolase; glycine hydroxymethyltransferase; glycine hydroxymethyltransferase, reversible; glycinehydroxymethyltransferase-reversible; serine aldolase; serine hydroxymethylase; serine hydroxymethyltransferase; serine transhydroxymethylase; threonine aldolase): H2O + Glycine + 5-10-Methylenetetrahydrofolate = L-Serine + Tetrahydrofolate
- ModelSEED rxn19870 (threonine aldolase; 5,10-Methylenetetrahydrofolate:glycine hydroxymethyltransferase; 5,10-methylenetetrahydrofolate:glycine hydroxymethyltransferase; GLYOHMETRANS-RXN.m; Glycine Hydroxymethyltransferase; L-serine hydroxymethyltransferase; L-threonine aldolase; Serine hydroxymethyltransferase; allothreonine aldolase; glycine hydroxymethyltransferase; glycine hydroxymethyltransferase, reversible; glycinehydroxymethyltransferase-reversible; serine aldolase; serine hydroxymethylase; serine hydroxymethyltransferase; serine transhydroxymethylase): L-Serine + Tetrahydrofolate = H2O + Glycine + 5-10-Methylenetetrahydrofolate
- ModelSEED rxn27914 (threonine aldolase; 5,10-Methylenetetrahydrofolate:glycine hydroxymethyltransferase; 5,10-methylenetetrahydrofolate:glycine hydroxymethyltransferase; GLYOHMETRANS-RXN.d; Glycine Hydroxymethyltransferase; L-serine hydroxymethyltransferase; L-threonine aldolase; Serine hydroxymethyltransferase; allothreonine aldolase; glycine hydroxymethyltransferase; glycine hydroxymethyltransferase, reversible; glycinehydroxymethyltransferase-reversible; serine aldolase; serine hydroxymethylase; serine hydroxymethyltransferase; serine transhydroxymethylase): L-Serine + Tetrahydrofolate = H2O + Glycine + 5-10-Methylenetetrahydrofolate
- ModelSEED rxn30686 (GLYOHMETRANS-RXN; 5,10-Methylenetetrahydrofolate:glycine hydroxymethyltransferase; 5,10-methylenetetrahydrofolate:glycine hydroxymethyltransferase; Glycine Hydroxymethyltransferase; L-serine hydroxymethyltransferase; L-threonine aldolase; Serine hydroxymethyltransferase; allothreonine aldolase; glycine hydroxymethyltransferase; glycine hydroxymethyltransferase, reversible; glycinehydroxymethyltransferase-reversible; reac_388; serine aldolase; serine hydroxymethylase; serine hydroxymethyltransferase; serine transhydroxymethylase; threonine aldolase): H2O + Glycine + 5-10-Methylenetetrahydrofolate = L-Serine + Tetrahydrofolate
- ModelSEED rxn33977 (Glycine Hydroxymethyltransferase; 5,10-Methylenetetrahydrofolate:glycine hydroxymethyltransferase; 5,10-methylenetetrahydrofolate:glycine hydroxymethyltransferase; JM_Cre_344; L-serine hydroxymethyltransferase; L-threonine aldolase; Serine hydroxymethyltransferase; allothreonine aldolase; glycine hydroxymethyltransferase; glycine hydroxymethyltransferase, reversible; glycinehydroxymethyltransferase-reversible; serine aldolase; serine hydroxymethylase; serine hydroxymethyltransferase; serine transhydroxymethylase; threonine aldolase): L-Serine + Tetrahydrofolate = H2O + Glycine + 5-10-Methylenetetrahydrofolate
- ModelSEED rxn38130 (GLYOHMETRANS-RXN.e; 5,10-Methylenetetrahydrofolate:glycine hydroxymethyltransferase; 5,10-methylenetetrahydrofolate:glycine hydroxymethyltransferase; Glycine Hydroxymethyltransferase; L-serine hydroxymethyltransferase; L-threonine aldolase; Serine hydroxymethyltransferase; allothreonine aldolase; glycine hydroxymethyltransferase; glycine hydroxymethyltransferase, reversible; glycinehydroxymethyltransferase-reversible; serine aldolase; serine hydroxymethylase; serine hydroxymethyltransferase; serine transhydroxymethylase; threonine aldolase): L-Serine + Tetrahydrofolate = H2O + Glycine + 5-10-Methylenetetrahydrofolate
- VMH GHMT2: 5,6,7,8-Tetrahydrofolate + L-serine => Water + 5,10-Methylenetetrahydrofolate + Glycine
- VMH GHMT2r: L-serine + 5,6,7,8-Tetrahydrofolate => Water + Glycine + 5,10-Methylenetetrahydrofolate
- VMH GHMT2rm: 5,6,7,8-Tetrahydrofolate + L-serine => Water + Glycine + 5,10-Methylenetetrahydrofolate
